Schematic representation which shows possible mechanisms of action by D- and Gamma-tocopherol in multiple signaling pathways involved in mammary carcinogenesis
Dietary administration of δ- and γ-tocopherol inhibits tumorigenesis in the animal model of estrogen-receptor positive, but not HER-2 breast cancer. Amanda K. Smolarek, et al. Cancer Prev Res (Phila). ;5(11):1310-1320. PMC3491089, Figure 4

A schematic representation which shows possible mechanisms of action by δ- and γ-tocopherol in multiple signaling pathways involved in mammary carcinogenesis. Induction of PPARγ by δ- and γ-tocopherol may increase PTEN and p21 and reduce ERα and cyclin D1 resulting in the decrease of inflammation and cell proliferation. The cell cycle (p53 and p21) may be regulated by δ- and γ-tocopherol. Tumor suppressor p53 is able to positively regulate PTEN, p21 and BAX, while inhibiting Bcl2 and cyclin D, which increases apoptosis and reduces cell cycle progression. PPARγ and p53 increase the levels of PTEN, and as a result inhibit the Akt cell survival pathway. δ- And γ-tocopherols reduce c-Myc and PCNA which consequently decrease cell progression and proliferation. Pro-apoptotic proteins BAX, c-Casp9, c-Casp3 and c-PARP are increased while anti-apoptotic proteins XIAP and Bcl2 are decreased by δ- and γ-tocopherol. In summary, δ- and γ-tocopherol may activate PPARγ, PTEN, p53, the apoptotic pathway and Nrf2 and decrease ERα, p-Akt, cyclin D1 and PCNA to inhibit cell cycle progression and cell growth resulting in the inhibition of mammary tumorigenesis.

Candidate Homo sapiens genes, from OCR of the figure and alias matching: PTEN, BAX, KEAP1, BCL2, CASP9, XIAP, CASP3, CCND1, CDK6, CDK4, PCNA
